Automatic matches of the figure's words to Homo sapiens gene names (unchecked): PIK3R4, AKT1, MTOR, AKT2, MYC, GLS, AKT3, PIK3CD, MAPKAP1, MLST8, PIK3CB, PIK3R5, RPTOR, RICTOR, SREBF1, PIK3CA, PIK3CG, PIK3R6, PIK3R3

Caption: mTORC2 signaling controls metabolic reprogramming in GBM: mTORC2 reprograms the glycolytic metabolism, lipid, glutamine, nucleotide and ROS metabolism mainly through Akt and c-Myc. Akt and c-Myc promote glycolysis and Warburg effect to generate sufficient energy and macromolecules for rapid tumor growth. mTORC2 activates SREBP1 in an Akt-dependent and Akt-independent manner to promote lipogenesis, providing lipids for the synthesis of membrane and signal molecules. mTORC2 also regulates glutaminolysis by activating c-Myc. GBM with an activated mutant form of EGFR engages c-Myc signaling at least by two complementary steps including mTORC1 and mTORC2. PPP, pentose phosphate pathway; ROS, reactive oxygen species; TCA, tricarboxylic acid; SREBP, sterol regulatory binding protein; GLS, glutaminase.
Paper: mTORC2 and metabolic reprogramming in GBM – at the interface of genetics and environment. Kenta Masui, et al. Brain Pathol. ;25(6):755-759. PMC4636016, F1
Pathway figure: mTORC2 signaling controls metabolic reprogramming in GBM: mTORC2 reprograms the glycolytic metabolism, lipid, glutamine, nucleotide and ROS metabolism mainly through Akt and c-Myc
